Pathway: gluconeogenesis
Organism: Aquifex aeolicus (strain VF5)

Class: Carbohydrate biosynthesis

Member: Phosphoenolpyruvate synthase, gene ppsA (aq_2142), UniProt O67899, EC 2.7.9.2
  pyruvate + ATP + H2O = phosphoenolpyruvate + AMP + phosphate + 2 H(+) [RHEA:11364]
  Cofactors: Mg(2+)
  Function: Catalyzes the phosphorylation of pyruvate to phosphoenolpyruvate.
Member: Triosephosphate isomerase, gene tpiA (aq_360), UniProt O66686, EC 5.3.1.1
  D-glyceraldehyde 3-phosphate = dihydroxyacetone phosphate [RHEA:18585]
  Location: Cytoplasm
  Function: Involved in the gluconeogenesis. Catalyzes stereospecifically the conversion of dihydroxyacetone phosphate (DHAP) to D-glyceraldehyde-3-phosphate (G3P).
  Evidence for the pathway: by sequence model
